# 17alpha-Chloroethynylestradiol
KEGG compound C15073
Also called: 21-Chloro-19-nor-17alpha-pregna-1,3,5(10)-trien-20-yne-3,17-diol

Properties:
Formula: C20H23ClO2
Exact mass: 330.1387
Mol weight: 330.8484

Cross-references:
PubChem: 17396070
ChEBI: 79593
NIKKAJI: J575.716I
